EC 2.7.11.21: polo kinase (BRENDA) (part 1 of 15)

Protein:
- Sus scrofa, Homo sapiens, Xenopus laevis, Schizosaccharomyces pombe, Saccharomyces cerevisiae, Drosophila melanogaster, Xenopus sp., Mus musculus, Trypanosoma brucei, Danio rerio, Mammalia, Caenorhabditis elegans, Saccharomyces pombe [Yao 2003, Warnke 2004, Sumara 2004, Ahonen 2005, Clarke 2005, Nishiyama 2006a, Ruan 2004, MacIver 2003, Nakajima 2003, Tsvetkov 2003, Ando 2004, Zhang 2005, Mulvihill 2002, Visintin 2003, Petersen 2005, Glover 2005, Xie 2005, Hansen 2006, Lee 2003, Sato 2006, Nishiyama 2006b, Zimmerman 2007, Lenart 2007, Plyte 2007, Matsumura 2007]
- further papers [Hammarton 2007, Zhang 2007, Darieva 2006, Elling 2008a, Fucini 2008, Cheung 2008, Nishi 2008, Archambault 2008, Chi 2008, Lu 2008, Crasta 2008, Tamura 2009, Nakashima 2008, Sato 2009, Gilmartin 2009, Chun 2010, Keppner 2010, Degenhardt 2010, Li 2010, Chopra 2010, Liang 2009, Archambault 2009, Andrysik 2010, Schmit 2010, Vidanes 2010]
- further papers [Park 2009, Mita 2013, Vazquez-Martin 2011, Iacovella 2010, Yu 2012, Liu 2010, Johmura 2011, Chauhan 2019, Olafsson 2020]
- diverse strains; Candida albicans [Bachewich 2003]
- diverse strains derived from strain W303; Saccharomyces cerevisiae [Rancati 2005]
- gene plo1, diverse strains and genotypes; Schizosaccharomyces pombe [Reynolds 2003]
- gene polo; Drosophila melanogaster [Clarke 2005]
- strains isogenic to BY4741; Saccharomyces cerevisiae [Yoshida 2006]
- CDC5 (P32562); Saccharomyces cerevisiae [Kitada 1993, Park 2008, Rawal 2016]
- CDC5 (P32562) (strains Y557, Y558, Y918, and Y1031); Saccharomyces cerevisiae [Rodriguez-Rodriguez 2016]
- HOXC5 (Q00444); Homo sapiens [Sillibourne 2010]
- plk-1 (P34331); Caenorhabditis elegans [Chase 2000a, Wilson 1994]
- plk-1 (P34331), plk-2 (Q9N2L7); Caenorhabditis elegans [Labella 2011]
- plk-1 (P34331), plk-3 (Q20845); Caenorhabditis elegans [Ouyang 1999b]
- plk-2 (Q9N2L7); Caenorhabditis elegans [Chase 2000b]
- PLK1 (P53350); Homo sapiens [Holtrich 1994, Hamanaka 1994, Golsteyn 1994, Lake 1993, Cheng 2003, Eckerdt 2005, Liu 2003, Garcia-Alvarez 2006, Kothe 2007, Randall 2007, Dai 2007, Plyte 2007, Elowe 2007, Matsumura 2007, Yuan 2007, Brennan 2007, Garcia-Alvarez 2007, Burkard 2007, Higashimoto 2008, Liu 2008, Uckun 2010, Duan 2010, Nappi 2009, Gleixner 2010, Schmit 2009]
- PLK1 (P53350); further papers [Keppner 2009, Shi 2010, Vitour 2009, Wang 2009, Kishi 2009, Benoit 2010, Sun 2009, Park 2009, Sledz 2011, Caruso 2012, Murugan 2013, Lera 2012, Liu 2012, Chen 2015, O'Connor 2015, Liu 2015, Xiao 2016, Wu 2016, Pintard 2018]
- PLK1 (P53350), PLK2 (Q9NYY3); Homo sapiens [Bowers 2013]
- PLK1 (P53350), PLK3 (Q9H4B4); Homo sapiens [Emmitte 2009]
- PLK1 (P53350), PLK3 (Q9H4B4), PLK2 (Q9NYY3); Homo sapiens [Zimmerman 2007, Beria 2010]
- Plk1 (Q07832); Mus musculus [Hamanaka 1994, Lake 1993, Clay 1993]
- plk1 (Q4KMI8); Danio rerio [Elling 2008b]
- Plk1 (Q62673) (female Wistar rats); Rattus norvegicus [Fan 2003]
- plk1 (Q6DRK7); Danio rerio [Elling 2008a]
- Plk2 (P53351); Mus musculus [Simmons 1992, Draghetti 2009]
- PLK2 (Q9NYY3); Homo sapiens [Shan 2015, Benada 2015, Berg 2016, Huang 2015, Park 2015, Lera 2016, Ritter 2016, Rodriguez-Nogales 2016, Lee 2017]
- Plk2 (Q9R012); Rattus norvegicus [Kauselmann 1999]
- Plk3 (Q60806); Mus musculus [Chase 1998, Donohue 1995]
- PLK3 (Q9H4B4); Homo sapiens [Holtrich 2000, Li 1996, Ouyang 1999a, Ouyang 1997]

References:
[Chase 1998] Chase, D.; Feng, Y.; Hanshew, B.; Winkles, J.A.; Longo, D.L.; Ferris, D.K. Expression and phosphorylation of fibroblast-growth-factor-inducible kinase (Fnk) during cell-cycle progression (1998), Biochem. J., 333, 655-660.
[Donohue 1995] Donohue, P.J.; Alberts, G.F.; Guo, Y.; Winkles, J.A. Identification by targeted differential display of an immediate early gene encoding a putative serine/threonine kinase (1995), J. Biol. Chem., 270, 10351-10357.
[Holtrich 2000] Holtrich, U.; Wolf, G.; Yuan, J.; Bereiter-Hahn, J.; Karn, T.; Weiler, M.; Kauselmann, G.; Rehli, M.; Andreesen, R.; Kaufmann, M.; Kuhl, D.; Strebhardt, K. Adhesion induced expression of the serine/threonine kinase Fnk in human macrophages (2000), Oncogene, 19, 4832-4839.
[Li 1996] Li, B.; Ouyang, B.; Pan, H.; Reissmann, P.T.; Slamon, D.J.; Arceci, R.; Lu, L.; Dai, W. Prk, a cytokine-inducible human protein serine/threonine kinase whose expression appears to be down-regulated in lung carcinomas (1996), J. Biol. Chem., 271, 19402-19408.
[Ouyang 1999a] Ouyang, B.; Li, W.; Pan, H.; Meadows, J.; Hoffmann, I.; Dai, W. The physical association and phosphorylation of Cdc25C protein phosphatase by Prk (1999), Oncogene, 18, 6029-6036.
[Ouyang 1997] Ouyang, B.; Pan, H.; Lu, L.; Li, J.; Stambrook, P.; Li, B.; Dai, W. Human Prk is a conserved protein serine/threonine kinase involved in regulating M phase functions (1997), J. Biol. Chem., 272, 28646-28651.
[Kitada 1993] Kitada, K.; Johnson, A.L.; Johnston, L.H.; Sugino, A. A multicopy suppressor gene of the Saccharomyces cerevisiae G1 cell cycle mutant gene dbf4 encodes a protein kinase and is identified as CDC5 (1993), Mol. Cell. Biol., 13, 4445-4457.
[Chase 2000a] Chase, D.; Serafinas, C.; Ashcroft, N.; Kosinski, M.; Longo, D.; Ferris, D.K.; Golden, A. The polo-like kinase PLK-1 is required for nuclear envelope breakdown and the completion of meiosis in Caenorhabditis elegans (2000), Genesis, 26, 26-41.
[Ouyang 1999b] Ouyang, B.; Wang, Y.; Wei, D. Caenorhabditis elegans contains structural homologs of human prk and plk (1999), DNA Seq., 10, 109-113.
[Wilson 1994] Wilson, R.; Ainscough, R.; Anderson, K.; Baynes, C.; Berks, M.; Bonfield, J.; Burton, J.; Connell, M.; Copsey, T.; Cooper, J.; et al. 2.2 Mb of contiguous nucleotide sequence from chromosome III of C. elegans (1994), Nature, 368, 32-38.
[Holtrich 1994] Holtrich, U.; Wolf, G.; Brauninger, A.; Karn, T.; Bohme, B.; Rubsamen-Waigmann, H.; Strebhardt, K. Induction and down-regulation of PLK, a human serine/threonine kinase expressed in proliferating cells and tumors (1994), Proc. Natl. Acad. Sci. USA, 91, 1736-1740.
[Hamanaka 1994] Hamanaka, R.; Maloid, S.; Smith, M.R.; O'Connell, C.D.; Longo, D.L.; Ferris, D.K. Cloning and characterization of human and murine homologues of the Drosophila polo serine-threonine kinase (1994), Cell Growth Differ., 5, 249-257.
[Golsteyn 1994] Golsteyn, R.M.; Schultz, S.J.; Bartek, J.; Ziemiecki, A.; Ried, T.; Nigg, E.A. Cell cycle analysis and chromosomal localization of human Plk1, a putative homologue of the mitotic kinases Drosophila polo and Saccharomyces cerevisiae Cdc5 (1994), J. Cell Sci., 107, 1509-1517.
[Lake 1993] Lake, R.J.; Jelinek, W.R. Cell cycle- and terminal differentiation-associated regulation of the mouse mRNA encoding a conserved mitotic protein kinase (1993), Mol. Cell. Biol., 13, 7793-7801.
[Simmons 1992] Simmons, D.L.; Neel, B.G.; Stevens, R.; Evett, G.; Erikson, R.L. Identification of an early-growth-response gene encoding a novel putative protein kinase (1992), Mol. Cell. Biol., 12, 4164-4169.
[Clay 1993] Clay, F.J.; McEwen, S.J.; Bertoncello, I.; Wilks, A.F.; Dunn, A.R. Identification and cloning of a protein kinase-encoding mouse gene, Plk, related to the polo gene of Drosophila (1993), Proc. Natl. Acad. Sci. USA, 90, 4882-4886.
[Chase 2000b] Chase, D.; Golden, A.; Heidecker, G.; Ferris, D.K. Caenorhabditis elegans contains a third polo-like kinase gene (2000), DNA Seq., 11, 327-334.
[Kauselmann 1999] Kauselmann, G.; Weiler, M.; Wulff, P.; Jessberger, S.; Konietzko, U.; Scafidi, J.; Staubli, U.; Bereiter-Hahn, J.; Strebhardt, K.; Kuhl, D. The polo-like protein kinases Fnk and Snk associate with a Ca2+- and integrin-binding protein and are regulated dynamically with synaptic plasticity (1999), EMBO J., 18, 5528-5539.
[Rancati 2005] Rancati, G.; Crispo, V.; Lucchini, G.; Piatti, S. Mad3/BubR1 phosphorylation during spindle checkpoint activation depends on both Polo and Aurora kinases in budding yeast (2005), Cell Cycle, 4, 972-980.
[Yao 2003] Yao, L.J.; Fan, H.Y.; Tong, C.; Chen, D.Y.; Schatten, H.; Sun, Q.Y. Polo-like kinase-1 in porcine oocyte meiotic maturation, fertilization and early embryonic mitosis (2003), Cell. Mol. Biol., 49, 399-405.
[Warnke 2004] Warnke, S.; Kemmler, S.; Hames, R.S.; Tsai, H.L.; Hoffmann-Rohrer, U.; Fry, A.M.; Hoffmann, I. Polo-like kinase-2 is required for centriole duplication in mammalian cells (2004), Curr. Biol., 14, 1200-1207.
[Sumara 2004] Sumara, I.; Gimenez-Abian, J.F.; Gerlich, D.; Hirota, T.; Kraft, C.; de la Torre, C.; Ellenberg, J.; Peters, J.M. Roles of polo-like kinase 1 in the assembly of functional mitotic spindles (2004), Curr. Biol., 14, 1712-1722.
[Ahonen 2005] Ahonen, L.J.; Kallio, M.J.; Daum, J.R.; Bolton, M.; Manke, I.A.; Yaffe, M.B.; Stukenberg, P.T.; Gorbsky, G.J. Polo-like kinase 1 creates the tension-sensing 3F3/2 phosphoepitope and modulates the association of spindle-checkpoint proteins at kinetochores (2005), Curr. Biol., 15, 1078-1089.
[Clarke 2005] Clarke, A.S.; Tang, T.T.; Ooi, D.L.; Orr-Weaver, T.L. POLO kinase regulates the Drosophila centromere cohesion protein MEI-S332 (2005), Dev. Cell, 8, 53-64.
[Cheng 2003] Cheng, K.Y.; Lowe, E.D.; Sinclair, J.; Nigg, E.A.; Johnson, L.N. The crystal structure of the human polo-like kinase-1 polo box domain and its phospho-peptide complex (2003), EMBO J., 22, 5757-5768.
[Nishiyama 2006a] Nishiyama, A.; Muraki, K.; Saito, M.; Ohsumi, K.; Kishimoto, T.; Ishikawa, F. Cell-cycle-dependent Xenopus TRF1 recruitment to telomere chromatin regulated by Polo-like kinase (2006), EMBO J., 25, 575-584.
[Ruan 2004] Ruan, Q.; Wang, Q.; Xie, S.; Fang, Y.; Darzynkiewicz, Z.; Guan, K.; Jhanwar-Uniyal, M.; Dai, W. Polo-like kinase 3 is Golgi localized and involved in regulating Golgi fragmentation during the cell cycle (2004), Exp. Cell Res., 294, 51-59.
[MacIver 2003] MacIver, F.H.; Tanaka, K.; Robertson, A.M.; Hagan, I.M. Physical and functional interactions between polo kinase and the spindle pole component Cut12 regulate mitotic commitment in S. pombe (2003), Genes Dev., 17, 1507-1523.
[Nakajima 2003] Nakajima, H.; Toyoshima-Morimoto, F.; Taniguchi, E.; Nishida, E. Identification of a consensus motif for Plk (Polo-like kinase) phosphorylation reveals Myt1 as a Plk1 substrate (2003), J. Biol. Chem., 278, 25277-25280.
[Tsvetkov 2003] Tsvetkov, L.; Xu, X.; Li, J.; Stern, D.F. Polo-like kinase 1 and Chk2 interact and co-localize to centrosomes and the midbody (2003), J. Biol. Chem., 278, 8468-8475.
[Ando 2004] Ando, K.; Ozaki, T.; Yamamoto, H.; Furuya, K.; Hosoda, M.; Hayashi, S.; Fukuzawa, M.; Nakagawara, A. Polo-like kinase 1 (Plk1) inhibits p53 function by physical interaction and phosphorylation (2004), J. Biol. Chem., 279, 25549-25561.
[Eckerdt 2005] Eckerdt, F.; Yuan, J.; Saxena, K.; Martin, B.; Kappel, S.; Lindenau, C.; Kramer, A.; Naumann, S.; Daum, S.; Fischer, G.; Dikic, I.; Kaufmann, M.; Strebhardt, K. Polo-like kinase 1-mediated phosphorylation stabilizes Pin1 by inhibiting its ubiquitination in human cells (2005), J. Biol. Chem., 280, 36575-36583.
[Zhang 2005] Zhang, W.; Fletcher, L.; Muschel, R.J. The role of polo-like kinase 1 in the inhibition of centrosome separation after ionizing radiation (2005), J. Biol. Chem., 280, 42994-42999.
[Mulvihill 2002] Mulvihill, D.P.; Hyams, J.S. Cytokinetic actomyosin ring formation and septation in fission yeast are dependent on the full recruitment of the polo-like kinase PLO1 to the spindle pole body and a functional spindle assembly checkpoint (2002), J. Cell Sci., 115, 3575-3586.
[Reynolds 2003] Reynolds, N.; Ohkura, H. Polo boxes form a single functional domain that mediates interactions with multiple proteins in fission yeast polo kinase (2003), J. Cell Sci., 116, 1377-1387.
[Bachewich 2003] Bachewich, C.; Thomas, D.Y.; Whiteway, M. Depletion of a polo-like kinase in Candida albicans activates cyclase-dependent hyphal-like growth (2003), Mol. Biol. Cell, 14, 2163-2180.
[Visintin 2003] Visintin, R.; Stegmeier, F.; Amon, A. The role of the polo kinase Cdc5 in controlling Cdc14 localization (2003), Mol. Biol. Cell, 14, 4486-4498.
[Fan 2003] Fan, H.Y.; Tong, C.; Teng, C.B.; Lian, L.; Li, S.W.; Yang, Z.M.; Chen, D.Y.; Schatten, H.; Sun, Q.Y. Characterization of polo-like kinase-1 in rat oocytes and early embryos implies its functional roles in the regulation of meiotic maturation, fertilization, and cleavage (2003), Mol. Reprod. Dev., 65, 318-329.
[Petersen 2005] Petersen, J.; Hagan, I.M. Polo kinase links the stress pathway to cell cycle control and tip growth in fission yeast (2005), Nature, 435, 507-512.
[Glover 2005] Glover, D.M. Polo kinase and progression through M phase in Drosophila: a perspective from the spindle poles (2005), Oncogene, 24, 230-237.
[Xie 2005] Xie, S.; Xie, B.; Lee, M.Y.; Dai, W. Regulation of cell cycle checkpoints by polo-like kinases (2005), Oncogene, 24, 277-286.
[Liu 2003] Liu, X.; Erikson, R.L. Polo-like kinase (Plk)1 depletion induces apoptosis in cancer cells (2003), Proc. Natl. Acad. Sci. USA, 100, 5789-5794.
[Hansen 2006] Hansen, D.V.; Tung, J.J.; Jackson, P.K. CaMKII and Polo-like kinase 1 sequentially phosphorylate the cytostatic factor Emi2/XErp1 to trigger its destruction and meiotic exit (2006), Proc. Natl. Acad. Sci. USA, 103, 608-613.
[Lee 2003] Lee, B.H.; Amon, A. Role of polo-like kinase CDC5 in programming meiosis I chromosome segregation (2003), Science, 300, 482-486.
[Garcia-Alvarez 2006] Garcia-Alvarez, B.; Ibanez, S.; Montoya, G. Crystallization and preliminary X-ray diffraction studies on the human Plk1 Polo-box domain in complex with an unphosphorylated and a phosphorylated target peptide from Cdc25C (2006), Acta Crystallogr. Sect. F, 62, 372-375.
[Sato 2006] Sato, F.; Abraham, J.M.; Yin, J.; Kan, T.; Ito, T.; Mori, Y.; Hamilton, J.P.; Jin, Z.; Cheng, Y.; Paun, B.; Berki, A.T.; Wang, S.; Shimada, Y.; Meltzer, S.J. Polo-like kinase and survivin are esophageal tumor-specific promoters (2006), Biochem. Biophys. Res. Commun., 342, 465-471.
[Kothe 2007] Kothe, M.; Kohls, D.; Low, S.; Coli, R.; Cheng, A.C.; Jacques, S.L.; Johnson, T.L.; Lewis, C.; Loh, C.; Nonomiya, J.; Sheils, A.L.; Verdries, K.A.; Wynn, T.A.; Kuhn, C.; Ding, Y.H. Structure of the catalytic domain of human polo-like kinase 1 (2007), Biochemistry, 46, 5960-5971.
[Nishiyama 2006b] Nishiyama, A.; Ishikawa, F. Cell-cycle-dependent regulation of telomere binding proteins: roles of Polo-like kinase (2006), Cell Cycle, 5, 1403-1406.
[Zimmerman 2007] Zimmerman, W.C.; Erikson, R.L. Finding Plk3 (2007), Cell Cycle, 6, 1314-1318.
[Randall 2007] Randall, C.L.; Burkard, M.E.; Jallepalli, P.V. Polo kinase and cytokinesis initiation in Mammalian cells: harnessing the awesome power of chemical genetics (2007), Cell Cycle, 6, 1713-1717.
[Dai 2007] Dai, B.N.; Yang, Y.; Chau, Z.; Jhanwar-Uniyal, M. Polo-like kinase 1 regulates RhoA during cytokinesis exit in human cells (2007), Cell Prolif., 40, 550-557.
[Lenart 2007] Lenart, P.; Petronczki, M.; Steegmaier, M.; Di Fiore, B.; Lipp, J.J.; Hoffmann, M.; Rettig, W.J.; Kraut, N.; Peters, J.M. The small-molecule inhibitor BI 2536 reveals novel insights into mitotic roles of polo-like kinase 1 (2007), Curr. Biol., 17, 304-315.
[Plyte 2007] Plyte, S.; Musacchio, A. PLK1 inhibitors: setting the mitotic death trap (2007), Curr. Biol., 17, R280-R283.
[Elowe 2007] Elowe, S.; Huemmer, S.; Uldschmid, A.; Li, X.; Nigg, E.A. Tension-sensitive Plk1 phosphorylation on BubR1 regulates the stability of kinetochore microtubule interactions (2007), Genes Dev., 21, 2205-2219.
[Matsumura 2007] Matsumura, S.; Toyoshima, F.; Nishida, E. Polo-like kinase 1 facilitates chromosome alignment during prometaphase through BubR1 (2007), J. Biol. Chem., 282, 15217-15227.
[Yuan 2007] Yuan, K.; Hu, H.; Guo, Z.; Fu, G.; Shaw, A.P.; Hu, R.; Yao, X. Phospho-regulation of HsCdc14A By Polo-like kinase 1 is essential for mitotic progression (2007), J. Biol. Chem., 282, 27414-27423.
[Hammarton 2007] Hammarton, T.C.; Kramer, S.; Tetley, L.; Boshart, M.; Mottram, J.C. Trypanosoma brucei Polo-like kinase is essential for basal body duplication, kDNA segregation and cytokinesis (2007), Mol. Microbiol., 65, 1229-1248.
[Zhang 2007] Zhang, Z.; Su, W.H.; Feng, C.; Yu, D.H.; Cui, C.; Xu, X.Y.; Yu, B.Z. Polo-like kinase 1 may regulate G2/M transition of mouse fertilized eggs by means of inhibiting the phosphorylation of Tyr 15 of Cdc2 (2007), Mol. Reprod. Dev., 74, 1247-1254.
[Darieva 2006] Darieva, Z.; Bulmer, R.; Pic-Taylor, A.; Doris, K.S.; Geymonat, M.; Sedgwick, S.G.; Morgan, B.A.; Sharrocks, A.D. Polo kinase controls cell-cycle-dependent transcription by targeting a coactivator protein (2006), Nature, 444, 494-498.
[Brennan 2007] Brennan, I.M.; Peters, U.; Kapoor, T.M.; Straight, A.F. Polo-like kinase controls vertebrate spindle elongation and cytokinesis (2007), PLoS ONE, 2, e409.
[Garcia-Alvarez 2007] Garcia-Alvarez, B.; de Carcer, G.; Ibanez, S.; Bragado-Nilsson, E.; Montoya, G. Molecular and structural basis of polo-like kinase 1 substrate recognition: Implications in centrosomal localization (2007), Proc. Natl. Acad. Sci. USA, 104, 3107-3112.
[Burkard 2007] Burkard, M.E.; Randall, C.L.; Larochelle, S.; Zhang, C.; Shokat, K.M.; Fisher, R.P.; Jallepalli, P.V. Chemical genetics reveals the requirement for Polo-like kinase 1 activity in positioning RhoA and triggering cytokinesis in human cells (2007), Proc. Natl. Acad. Sci. USA, 104, 4383-4388.
[Yoshida 2006] Yoshida, S.; Kono, K.; Lowery, D.M.; Bartolini, S.; Yaffe, M.B.; Ohya, Y.; Pellman, D. Polo-like kinase Cdc5 controls the local activation of Rho1 to promote cytokinesis (2006), Science, 313, 108-111.
[Elling 2008a] Elling, R.A.; Fucini, R.V.; Romanowski, M.J. Structures of the wild-type and activated catalytic domains of Brachydanio rerio Polo-like kinase 1 (Plk1): changes in the active-site conformation and interactions with ligands (2008), Acta Crystallogr. Sect. D, 64, 909-918.
[Elling 2008b] Elling, R.A.; Fucini, R.V.; Hanan, E.J.; Barr, K.J.; Zhu, J.; Paulvannan, K.; Yang, W.; Romanowski, M.J. Structure of the Brachydanio rerio Polo-like kinase 1 (Plk1) catalytic domain in complex with an extended inhibitor targeting the adaptive pocket of the enzyme (2008), Acta Crystallogr. Sect. F, 64, 686-691.
[Fucini 2008] Fucini, R.V.; Hanan, E.J.; Romanowski, M.J.; Elling, R.A.; Lew, W.; Barr, K.J.; Zhu, J.; Yoburn, J.C.; Liu, Y.; Fahr, B.T.; Fan, J.; Lu, Y.; Pham, P.; Choong, I.C.; VanderPorten, E.C.; Bui, M.; Purkey, H.E.; Evanchik, M.J.; Yang, W. Design and synthesis of 2-amino-pyrazolopyridines as Polo-like kinase 1 inhibitors (2008), Bioorg. Med. Chem. Lett., 18, 5648-5652.
[Cheung 2008] Cheung, M.; Kuntz, K.W.; Pobanz, M.; Salovich, J.M.; Wilson, B.J.; Andrews, C.W.; Shewchuk, L.M.; Epperly, A.H.; Hassler, D.F.; Leesnitzer, M.A.; Smith, J.L.; Smith, G.K.; Lansing, T.J.; Mook, R.A. Imidazo[5,1-f][1,2,4]triazin-2-amines as novel inhibitors of polo-like kinase 1 (2008), Bioorg. Med. Chem. Lett., 18, 6214-6217.
[Nishi 2008] Nishi, Y.; Rogers, E.; Robertson, S.M.; Lin, R. Polo kinases regulate C. elegans embryonic polarity via binding to DYRK2-primed MEX-5 and MEX-6 (2008), Development, 135, 687-697.
[Park 2008] Park, C.J.; Park, J.E.; Karpova, T.S.; Soung, N.K.; Yu, L.R.; Song, S.; Lee, K.H.; Xia, X.; Kang, E.; Dabanoglu, I.; Oh, D.Y.; Zhang, J.Y.; Kang, Y.H.; Wincovitch, S.; Huffaker, T.C.; Veenstra, T.D.; McNally, J.G.; Lee, K.S. Requirement for the budding yeast polo kinase Cdc5 in proper microtubule growth and dynamics (2008), Eukaryot. Cell, 7, 444-453.
[Archambault 2008] Archambault, V.; Davino, P.P.; Deery, M.J.; Lilley, K.S.; Glover, D.M. Sequestration of Polo kinase to microtubules by phosphopriming-independent binding to Map205 is relieved by phosphorylation at a CDK site in mitosis (2008), Genes Dev., 22, 2707-2720.
[Higashimoto 2008] Higashimoto, T.; Chan, N.; Lee, Y.K.; Zandi, E. Regulation of IKK by phosphorylation of gamma binding domain of Ikappa Ba kinase beta by polo-like kinase 1 (2008), J. Biol. Chem., 283, 35354-35367.
[Chi 2008] Chi, Y.H.; Haller, K.; Ward, M.D.; Semmes, O.J.; Li, Y.; Jeang, K.T. Requirements for protein phosphorylation and the kinase activity of polo-like kinase 1 (Plk1) for the kinetochore function of mitotic arrest deficiency protein 1 (Mad1) (2008), J. Biol. Chem., 283, 35834-35844.
[Lu 2008] Lu, L.Y.; Wood, J.L.; Minter-Dykhouse, K.; Ye, L.; Saunders, T.L.; Yu, X.; Chen, J. Polo-like kinase 1 is essential for early embryonic development and tumor suppression (2008), Mol. Cell. Biol., 28, 6870-6876.
[Crasta 2008] Crasta, K.; Lim, H.H.; Giddings, T.H.; Winey, M.; Surana, U. Inactivation of Cdh1 by synergistic action of Cdk1 and polo kinase is necessary for proper assembly of the mitotic spindle (2008), Nat. Cell Biol., 10, 665-675.
[Tamura 2009] Tamura, Y.; Simizu, S.; Muroi, M.; Takagi, S.; Kawatani, M.; Watanabe, N.; Osada, H. Polo-like kinase 1 phosphorylates and regulates Bcl-x(L) during pironetin-induced apoptosis (2009), Oncogene, 28, 107-116.
[Liu 2008] Liu, L.; Zhang, M.; Zou, P. Polo-like kinase 1 as a new target for non-Hodgkins lymphoma treatment (2008), Oncology, 74, 96-103.
[Nakashima 2008] Nakashima, A.; Maruki, Y.; Imamura, Y.; Kondo, C.; Kawamata, T.; Kawanishi, I.; Takata, H.; Matsuura, A.; Lee, K.S.; Kikkawa, U.; Ohsumi, Y.; Yonezawa, K.; Kamada, Y. The yeast Tor signaling pathway is involved in G2/M transition via polo-kinase (2008), PLoS ONE, 3, e2223.
[Emmitte 2009] Emmitte, K.A.; Adjabeng, G.M.; Adjebang, G.M.; Andrews, C.W.; Alberti, J.G.; Bambal, R.; Chamberlain, S.D.; Davis-Ward, R.G.; Dickson, H.D.; Hassler, D.F.; Hornberger, K.R.; Jackson, J.R.; Kuntz, K.W.; Lansing, T.J.; Mook, R.A.; Nailor, K.E.; Pobanz, M.A.; Smith, S.C.; Sung, C.M.; Cheung, M. Design of potent thiophene inhibitors of polo-like kinase 1 with improved solubility and reduced protein binding (2009), Bioorg. Med. Chem. Lett., 19, 1694-1697.
[Sato 2009] Sato, Y.; Onozaki, Y.; Sugimoto, T.; Kurihara, H.; Kamijo, K.; Kadowaki, C.; Tsujino, T.; Watanabe, A.; Otsuki, S.; Mitsuya, M.; Iida, M.; Haze, K.; Machida, T.; Nakatsuru, Y.; Komatani, H.; Kotani, H.; Iwasawa, Y. Imidazopyridine derivatives as potent and selective polo-like kinase (PLK) inhibitors (2009), Bioorg. Med. Chem. Lett., 19, 4673-4678.
[Uckun 2010] Uckun, F.M.; Ozer, Z.; Qazi, S.; Tuel-Ahlgren, L.; Mao, C. Polo-like-kinase 1 (PLK1) as a molecular target to overcome SYK-mediated resistance of B-lineage acute lymphoblastic leukaemia cells to oxidative stress (2010), Br. J. Haematol., 148, 714-725.
[Duan 2010] Duan, Z.; Ji, D.; Weinstein, E.J.; Liu, X.; Susa, M.; Choy, E.; Yang, C.; Mankin, H.; Hornicek, F.J. Lentiviral shRNA screen of human kinases identifies PLK1 as a potential therapeutic target for osteosarcoma (2010), Cancer Lett., 293, 220-229.
[Nappi 2009] Nappi, T.C.; Salerno, P.; Zitzelsberger, H.; Carlomagno, F.; Salvatore, G.; Santoro, M. Identification of Polo-like kinase 1 as a potential therapeutic target in anaplastic thyroid carcinoma (2009), Cancer Res., 69, 1916-1923.
[Gilmartin 2009] Gilmartin, A.G.; Bleam, M.R.; Richter, M.C.; Erskine, S.G.; Kruger, R.G.; Madden, L.; Hassler, D.F.; Smith, G.K.; Gontarek, R.R.; Courtney, M.P.; Sutton, D.; Diamond, M.A.; Jackson, J.R.; Laquerre, S.G. Distinct concentration-dependent effects of the polo-like kinase 1-specific inhibitor GSK461364A, including differential effect on apoptosis (2009), Cancer Res., 69, 6969-6977.
[Gleixner 2010] Gleixner, K.V.; Ferenc, V.; Peter, B.; Gruze, A.; Meyer, R.A.; Hadzijusufovic, E.; Cerny-Reiterer, S.; Mayerhofer, M.; Pickl, W.F.; Sillaber, C.; Valent, P. Polo-like kinase 1 (Plk1) as a novel drug target in chronic myeloid leukemia: overriding imatinib resistance with the Plk1 inhibitor BI 2536 (2010), Cancer Res., 70, 1513-1523.
[Chun 2010] Chun, G.; Bae, D.; Nickens, K.; OBrien, T.J.; Patierno, S.R.; Ceryak, S. Polo-like kinase 1 enhances survival and mutagenesis after genotoxic stress in normal cells through cell cycle checkpoint bypass (2010), Carcinogenesis, 31, 785-793.
[Schmit 2009] Schmit, T.L.; Zhong, W.; Nihal, M.; Ahmad, N. Polo-like kinase 1 (Plk1) in non-melanoma skin cancers (2009), Cell Cycle, 8, 2697-2702.
[Keppner 2010] Keppner, S.; Proschak, E.; Kaufmann, M.; Strebhardt, K.; Schneider, G.; Spaenkuch, B. Biological impact of freezing Plk1 in its inactive conformation in cancer cells (2010), Cell Cycle, 9, 761-773.
[Keppner 2009] Keppner, S.; Proschak, E.; Schneider, G.; Spaenkuch, B. Identification and validation of a potent type II inhibitor of inactive polo-like kinase 1 (2009), ChemMedChem, 4, 1806-1809.
[Degenhardt 2010] Degenhardt, Y.; Lampkin, T. Targeting Polo-like kinase in cancer therapy (2010), Clin. Cancer Res., 16, 384-389.
[Li 2010] Li, Z.; Umeyama, T.; Li, Z.; Wang, C.C. Polo-like kinase guides cytokinesis in Trypanosoma brucei through an indirect means (2010), Eukaryot. Cell, 9, 705-716.
[Chopra 2010] Chopra, P.; Sethi, G.; Dastidar, S.G.; Ray, A. Polo-like kinase inhibitors: an emerging opportunity for cancer therapeutics (2010), Expert Opin. Investig. Drugs, 19, 27-43.
[Shi 2010] Shi, W.; Alajez, N.M.; Bastianutto, C.; Hui, A.B.; Mocanu, J.D.; Ito, E.; Busson, P.; Lo, K.W.; Ng, R.; Waldron, J.; OSullivan, B.; Liu, F.F. Significance of Plk1 regulation by miR-100 in human nasopharyngeal cancer (2010), Int. J. Cancer, 126, 2036-2048.
[Vitour 2009] Vitour, D.; Dabo, S.; Ahmadi Pour, M.; Vilasco, M.; Vidalain, P.O.; Jacob, Y.; Mezel-Lemoine, M.; Paz, S.; Arguello, M.; Lin, R.; Tangy, F.; Hiscott, J.; Meurs, E.F. Polo-like kinase 1 (PLK1) regulates interferon (IFN) induction by MAVS (2009), J. Biol. Chem., 284, 21797-21809.
[Draghetti 2009] Draghetti, C.; Salvat, C.; Zanoguera, F.; Curchod, M.L.; Vignaud, C.; Peixoto, H.; Di Cara, A.; Fischer, D.; Dhanabal, M.; Andreas, G.; Abderrahim, H.; Rommel, C.; Camps, M. Functional whole-genome analysis identifies polo-like kinase 2 and poliovirus receptor as essential for neuronal differentiation upstream of the negative regulator alphaB-crystallin (2009), J. Biol. Chem., 284, 32053-32065.
[Beria 2010] Beria, I.; Ballinari, D.; Bertrand, J.A.; Borghi, D.; Bossi, R.T.; Brasca, M.G.; Cappella, P.; Caruso, M.; Ceccarelli, W.; Ciavolella, A.; Cristiani, C.; Croci, V.; De Ponti, A.; Fachin, G.; Ferguson, R.D.; Lansen, J.; Moll, J.K.; Pesenti, E.; Posteri, H.; Perego, R.; Rocchetti, M.; Storici, P.; Volpi, D. Identification of 4,5-dihydro-1H-pyrazolo[4,3-h]quinazoline derivatives as a new class of orally and selective Polo-like kinase 1 inhibitors (2010), J. Med. Chem., 53, 3532-3551.
[Wang 2009] Wang, W.S.; Lee, M.S.; Tseng, C.E.; Liao, I.H.; Huang, S.P.; Lin, R.I.; Li, C. Interaction between human papillomavirus type 5 E2 and polo-like kinase 1 (2009), J. Med. Virol., 81, 536-544.
[Liang 2009] Liang, F.; Jin, F.; Liu, H.; Wang, Y. The molecular function of the yeast polo-like kinase Cdc5 in Cdc14 release during early anaphase (2009), Mol. Biol. Cell, 20, 3671-3679.
[Sillibourne 2010] Sillibourne, J.E.; Tack, F.; Vloemans, N.; Boeckx, A.; Thambirajah, S.; Bonnet, P.; Ramaekers, F.C.; Bornens, M.; Grand-Perret, T. Autophosphorylation of polo-like kinase 4 and its role in centriole duplication (2010), Mol. Biol. Cell, 21, 547-561.
[Kishi 2009] Kishi, K.; van Vugt, M.A.; Okamoto, K.; Hayashi, Y.; Yaffe, M.B. Functional dynamics of Polo-like kinase 1 at the centrosome (2009), Mol. Cell. Biol., 29, 3134-3150.
[Benoit 2010] Benoit, D.S.; Henry, S.M.; Shubin, A.D.; Hoffman, A.S.; Stayton, P.S. pH-responsive polymeric sirna carriers sensitize multidrug resistant ovarian cancer cells to doxorubicin via knockdown of polo-like kinase 1 (2010), Mol. Pharm., 7, 442-455.
[Archambault 2009] Archambault, V.; Glover, D. Polo-like kinases: Conservation and divergence in their functions and regulation (2009), Nat. Rev. Mol. Cell Biol., 10, 265-275.
[Andrysik 2010] Andrysik, Z.; Bernstein, W.Z.; Deng, L.; Myer, D.L.; Li, Y.Q.; Tischfield, J.A.; Stambrook, P.J.; Bahassi, E.M. The novel mouse Polo-like kinase 5 responds to DNA damage and localizes in the nucleolus (2010), Nucleic Acids Res., 38, 2931-2943.
[Schmit 2010] Schmit, T.L.; Ledesma, M.C.; Ahmad, N. Modulating polo-like kinase 1 as a means for cancer chemoprevention (2010), Pharm. Res., 27, 989-998.
[Vidanes 2010] Vidanes, G.M.; Sweeney, F.D.; Galicia, S.; Cheung, S.; Doyle, J.P.; Durocher, D.; Toczyski, D.P. CDC5 inhibits the hyperphosphorylation of the checkpoint kinase Rad53, leading to checkpoint adaptation (2010), PLoS Biol., 8, e1000286.
[Sun 2009] Sun, D.; Luthra, P.; Li, Z.; He, B. PLK1 down-regulates parainfluenza virus 5 gene expression (2009), PLoS Pathog., 5, e1000525.
[Park 2009] Park, J.E.; Li, L.; Park, J.; Knecht, R.; Strebhardt, K.; Yuspa, S.H.; Lee, K.S. Direct quantification of polo-like kinase 1 activity in cells and tissues using a highly sensitive and specific ELISA assay (2009), Proc. Natl. Acad. Sci. USA, 106, 1725-1730.
[Sledz 2011] Sledz, P.; Stubbs, C.J.; Lang, S.; Yang, Y.; McKenzie, G.; Venkitaraman, A.; Hyv๖nen, M.; Abell, C. From crystal packing to molecular recognition: Prediction and discovery of a binding site on the surface of polo-like kinase 1 (2011), Angew. Chem., 50, 4003-4006.
[Caruso 2012] Caruso, M.; Valsasina, B.; Ballinari, D.; Bertrand, J.; Brasca, M.G.; Caldarelli, M.; Cappella, P.; Fiorentini, F.; Gianellini, L.M.; Scolaro, A.; Beria, I. 5-(2-amino-pyrimidin-4-yl)-1H-pyrrole and 2-(2-amino-pyrimidin-4-yl)-1,5,6,7-tetrahydro-pyrrolo[3,2-c]pyridin-4-one derivatives as new classes of selective and orally available Polo-like kinase 1 inhibitors (2012), Bioorg. Med. Chem. Lett., 22, 96-101.
[Bowers 2013] Bowers, S.; Truong, A.P.; Ye, M.; Aubele, D.L.; Sealy, J.M.; Neitz, R.J.; Hom, R.K.; Chan, W.; Dappen, M.S.; Galemmo, R.A.; Konradi, A.W.; Sham, H.L.; Zhu, Y.L.; Beroza, P.; Tonn, G.; Zhang, H.; Hoffman, J.; Motter, R.; Fauss, D.; Tanaka, P.; Bova, M.P.; Ren, Z.; Tam, D.; Ruslim, L.; Baker, J.; Pandya, D.; Diep, L.; F, F.i. Design and synthesis of highly selective, orally active Polo-like kinase-2 (Plk-2) inhibitors (2013), Bioorg. Med. Chem. Lett., 23, 2743-2749.
[Murugan 2013] Murugan, R.N.; Park, J.E.; Lim, D.; Ahn, M.; Cheong, C.; Kwon, T.; Nam, K.Y.; Choi, S.H.; Kim, B.Y.; Yoon, D.Y.; Yaffe, M.B.; Yu, D.Y.; Lee, K.S.; Bang, J.K. Development of cyclic peptomer inhibitors targeting the polo-box domain of polo-like kinase 1 (2013), Bioorg. Med. Chem., 21, 2623-2634.
[Mita 2013] Mita, Y.; Noguchi-Yachide, T.; Ishikawa, M.; Hashimoto, Y. Small-molecular, non-peptide, non-ATP-competitive polo-like kinase 1 (Plk1) inhibitors with a terphenyl skeleton (2013), Bioorg. Med. Chem., 21, 608-617.
[Vazquez-Martin 2011] Vazquez-Martin, A.; Oliveras-Ferraros, C.; Cufi, S.; Menendez, J.A. Polo-like kinase 1 regulates activation of AMP-activated protein kinase (AMPK) at the mitotic apparatus (2011), Cell Cycle, 10, 1295-1302.
[Iacovella 2010] Iacovella, M.G.; Daly, C.N.; Kelly, J.S.; Michielsen, A.J.; Clyne, R.K. Analysis of Polo-like kinase Cdc5 in the meiosis recombination checkpoint (2010), Cell Cycle, 9, 1182-1193.
[Labella 2011] Labella, S.; Woglar, A.; Jantsch, V.; Zetka, M. Polo kinases establish links between meiotic chromosomes and cytoskeletal forces essential for homolog pairing (2011), Dev. Cell, 21, 948-958.
[Lera 2012] Lera, R.F.; Burkard, M.E. High mitotic activity of Polo-like kinase 1 is required for chromosome segregation and genomic integrity in human epithelial cells (2012), J. Biol. Chem., 287, 42812-42825.
[Liu 2012] Liu, D.; Davydenko, O.; Lampson, M.A. Polo-like kinase-1 regulates kinetochore-microtubule dynamics and spindle checkpoint silencing (2012), J. Cell Biol., 198, 491-499.
[Yu 2012] Yu, Z.; Liu, Y.; Li, Z. Structure-function relationship of the Polo-like kinase in Trypanosoma brucei (2012), J. Cell Sci., 125, 1519-1530.
[Liu 2010] Liu, L.; Zhang, M.; Zou, P. Polo-like kinase 1 is essential to DNA damage recovery (2010), Leuk. Lymphoma, 51, 1079-1089.
[Johmura 2011] Johmura, Y.; Soung, N.K.; Park, J.E.; Yu, L.R.; Zhou, M.; Bang, J.K.; Kim, B.Y.; Veenstra, T.D.; Erikson, R.L.; Lee, K.S. Regulation of microtubule-based microtubule nucleation by mammalian polo-like kinase 1 (2011), Proc. Natl. Acad. Sci. USA, 108, 11446-11451.
[Chen 2015] Chen, D.X.; Huang, J.; Liu, M.; Xu, Y.G.; Jiang, C. Design, synthesis, and evaluation of non-ATP-competitive small-molecule polo-like kinase 1 (Plk1) inhibitors (2015), Arch. Pharm., 348, 2-9.
[Shan 2015] Shan, H.M.; Wang, T.; Quan, J.M. Crystal structure of the polo-box domain of polo-like kinase 2 (2015), Biochem. Biophys. Res. Commun., 456, 780-784.
[O'Connor 2015] O'Connor, A.; Maffini, S.; Rainey, M.D.; Kaczmarczyk, A.; Gaboriau, D.; Musacchio, A.; Santocanale, C. Requirement for PLK1 kinase activity in the maintenance of a robust spindle assembly checkpoint (2015), Biol. Open, 5, 11-19.
[Liu 2015] Liu, M.; Huang, J.; Chen, D.X.; Jiang, C. Identification of indole-3-carboxylic acids as non-ATP-competitive Polo-like kinase 1 (Plk1) inhibitors (2015), Bioorg. Med. Chem. Lett., 25, 431-434.
[Benada 2015] Benada, J.; Burdova, K.; Lidak, T.; von Morgen, P.; Macurek, L. Polo-like kinase 1 inhibits DNA damage response during mitosis (2015), Cell Cycle, 14, 219-231.
[Rawal 2016] Rawal, C.C.; Riccardo, S.; Pesenti, C.; Ferrari, M.; Marini, F.; Pellicioli, A. Reduced kinase activity of polo kinase Cdc5 affects chromosome stability and DNA damage response in S. cerevisiae (2016), Cell Cycle, 15, 2906-2919.
[Rodriguez-Rodriguez 2016] Rodriguez-Rodriguez, J.A.; Moyano, Y.; Jativa, S.; Queralt, E. Mitotic exit function of polo-like kinase Cdc5 is dependent on sequential activation by Cdk1 (2016), Cell Rep., 15, 2050-2062.
[Berg 2016] Berg, A.; Berg, T. Inhibitors of the polo-Box domain of polo-like kinase 1 (2016), ChemBioChem, 17, 650-656.
[Huang 2015] Huang, Y.; Sun, L.; Liu, N.; Wei, Q.; Jiang, L.; Tong, X.; Ye, X. Polo-like kinase 1 (Plk1) up-regulates telomerase activity by affecting human telomerase reverse transcriptase (hTERT) stability (2015), J. Biol. Chem., 290, 18865-18873.
[Park 2015] Park, C.H.; Park, J.E.; Kim, T.S.; Kang, Y.H.; Soung, N.K.; Zhou, M.; Kim, N.H.; Bang, J.K.; Lee, K.S. Mammalian polo-like kinase 1 (Plk1) promotes proper chromosome segregation by phosphorylating and delocalizing the PBIP1-CENP-Q complex from kinetochores (2015), J. Biol. Chem., 290, 8569-8581.
[Xiao 2016] Xiao, D.; Yue, M.; Su, H.; Ren, P.; Jiang, J.; Li, F.; Hu, Y.; Du, H.; Liu, H.; Qing, G. Polo-like kinase-1 regulates Myc stabilization and activates a feedforward circuit promoting tumor cell survival (2016), Mol. Cell, 64, 493-506.
[Lera 2016] Lera, R.F.; Potts, G.K.; Suzuki, A.; Johnson, J.M.; Salmon, E.D.; Coon, J.J.; Burkard, M.E. Decoding Polo-like kinase 1 signaling along the kinetochore-centromere axis (2016), Nat. Chem. Biol., 12, 411-418.
[Ritter 2016] Ritter, A.; Friemel, A.; Kreis, N.N.; Louwen, F.; Yuan, J. Impact of Polo-like kinase 1 inhibitors on human adipose tissue-derived mesenchymal stem cells (2016), Oncotarget, 6, 6641-6655.
[Wu 2016] Wu, J.; Ivanov, A.I.; Fisher, P.B.; Fu, Z. Polo-like kinase 1 induces epithelial-to-mesenchymal transition and promotes epithelial cell motility by activating CRAF/ERK signaling (2016), eLife, 5, e10734 .
[Chauhan 2019] Chauhan, S.; Samanta, S.; Sharma, N.; Thakur, J.K.; Dev, K.; Sourirajan, A. Saccharomyces cerevisiae polo-like kinase, Cdc5 exhibits ATP-dependent Mg2+-enhanced kinase activity in vitro (2019), Heliyon, 5, e03050 .
[Rodriguez-Nogales 2016] Rodriguez-Nogales, C.; Garbayo, E.; Martinez-Valbuena, I.; Sebastian, V.; Luquin, M.R.; Blanco-Prieto, M.J. Development and characterization of polo-like kinase 2 loaded nanoparticles - A novel strategy for (serine-129) phosphorylation of alpha-synuclein (2016), Int. J. Pharm., 514, 142-149 .
[Lee 2017] Lee, Y.; Lee, J.S.; Lee, K.J.; Turner, R.S.; Hoe, H.S.; Pak, D.T.S. Polo-like kinase 2 phosphorylation of amyloid precursor protein regulates activity-dependent amyloidogenic processing (2017), Neuropharmacology, 117, 387-400 .
[Pintard 2018] Pintard, L.; Archambault, V. A unified view of spatio-temporal control of mitotic entry Polo kinase as the key (2018), Open Biology, 8, 180114 .
[Olafsson 2020] Olafsson, G.; Thorpe, P.H. Polo kinase recruitment via the constitutive centromere-associated network at the kinetochore elevates centromeric RNA (2020), PLoS Genet., 16, e1008990 .